CUL4A-DDB1-WDR57 complex
Homo sapiens, CORUM

Synonyms: CUL4A-DDB1-SNRNP40 complex
Cell line: HEK293 cells
Purification: coimmunoprecipitation
Reference: PMID 17041588

Subunits (3):
- SNRNP40 (small nuclear ribonucleoprotein U5 subunit 40): U5 small nuclear ribonucleoprotein 40 kDa protein
- CUL4A (cullin 4A): Cullin-4A
- DDB1 (damage specific DNA binding protein 1): DNA damage-binding protein 1
